Candidate Homo sapiens genes, from OCR of the figure and alias matching: IGF1, IGF1R, PDE3A, GJA4, BCL2, STAT3, CDK1

Caption: Proposed molecular mechanism of IGF-1–enhanced oocyte maturation in Capra hircus. IGF-1 binding to IGF-1R is hypothesized to activate intracellular signaling (e.g., PI3K/Akt), leading to PDE3A upregulation, reduction of intra-oocyte cAMP, activation of MPF (CDK1–Cyclin B), and progression to metaphase II. IGF-1 is also associated with gap junction remodeling via GJA4 regulation and suppression of apoptotic execution via caspase-3 inhibition. Increased kisspeptin signaling and MAPK pathway activity in cumulus cells may further support cumulus function and oocyte competence. Pathway components such as PI3K, Akt, PKA, and Cdc25 are literature-based and were not directly measured in this study. Arrows indicate stimulatory effects and blunt-ended lines indicate inhibitory effects
Paper: IGF-1 supplementation improves in vitro maturation quality of Capra hircus oocytes via PDE3A activation, gap junction remodeling, apoptosis suppression, and kisspeptin signaling. Widjiati Widjiati, et al. Front Vet Sci. 2026 May 29;13(NA). PMC13259703, F7
Pathway figure: Proposed molecular mechanism of IGF-1–enhanced oocyte maturation in Capra hircus
